Succinyl-CoA degradation: steps and enzymes across species

Class: Ketone metabolism. Curated in 7 organisms.

Sub-pathway: acetoacetyl-CoA from succinyl-CoA
Step 1 of 1:
- Succinyl-CoA:3-ketoacid coenzyme A transferase 1, mitochondrial (EC 2.8.3.5), 4 proteins: a 3-oxo acid + succinyl-CoA = a 3-oxoacyl-CoA + succinate; acetoacetate + succinyl-CoA = acetoacetyl-CoA + succinate
- Succinyl-CoA:3-ketoacid coenzyme A transferase 2A, mitochondrial (EC 2.8.3.5), 2 proteins: a 3-oxo acid + succinyl-CoA = a 3-oxoacyl-CoA + succinate
- Probable succinyl-CoA:3-ketoacid coenzyme A transferase, mitochondrial (EC 2.8.3.5), 2 proteins: a 3-oxo acid + succinyl-CoA = a 3-oxoacyl-CoA + succinate
- Succinyl-CoA:3-ketoacid coenzyme A transferase 2B, mitochondrial (EC 2.8.3.5), 1 protein: a 3-oxo acid + succinyl-CoA = a 3-oxoacyl-CoA + succinate
- Succinyl-CoA:3-ketoacid coenzyme A transferase 2, mitochondrial (EC 2.8.3.5), 1 protein: a 3-oxo acid + succinyl-CoA = a 3-oxoacyl-CoA + succinate
- Succinyl-CoA:3-ketoacid-coenzyme A transferase, mitochondrial (EC 2.8.3.5), 1 protein: a 3-oxo acid + succinyl-CoA = a 3-oxoacyl-CoA + succinate
